Text mining of the figure suggests these Homo sapiens genes: DAAM1, RHO, CDC42, CTNNB1, APC

Caption: A schematic diagram for the Wnt signaling pathway. (a) The canonical Wnt/β-catenin pathway. Canonical Wnt signaling requires the Frizzled (Fz) and low-density lipoprotein receptor-related proteins 5 and 6 (LRP5/6) co-receptors to activate Dishevelled (Dsh). Then Dsh inhibits the activity of the β-catenin destruction complex (adenomatous polyposis coli (APC), axin, and glycogen synthase kinase-3 (GSK-3)), which phosphorylates β-catenin in the absence of the ligands. β-Catenin is stabilized and translocated to the nucleus, where it recruits transactivators to high mobility group (HMG)-box DNA-binding proteins of the lymphoid enhancer factor/T cell factor (LEF/TCF) family. (b) The noncanonical Wnt signaling pathway. Noncanonical Wnt signaling requires Frizzled receptors and the proteoglycan co-receptor Knypek. In this pathway, Dsh localizes to the cell membrane through its DEP domain. A main branch downstream of Dsh involves the small GTPases of the Rho family. Dsh activation of Rho requires the bridging molecule Daam1. Dsh can also stimulate calcium flux and the activation of the calcium-sensitive kinases protein kinase C (PKC) and calmodulin-dependent protein kinase II (CanKII). At the end, the activation of this pathway induces the complex and dynamic cellular response.
Paper: Mammary stem cells, self-renewal pathways, and carcinogenesis. Suling Liu, et al. Breast Cancer Res. 2005;7(3):86-95. PMC1143566, F4
Pathway figure: Schematic diagram for the Wnt signaling pathway
